Ortholog: ADP-ribosylation factor 4
KEGG ortholog K07939
Symbol: ARF4

Pathways
Endocytosis (map04144)

Functional classification
KEGG Orthology (KO) > Brite Hierarchies > Protein families: genetic information processing > Membrane trafficking
KEGG Orthology (KO) > Brite Hierarchies > Protein families: signaling and cellular processes > Exosome
KEGG Orthology (KO) > Brite Hierarchies > Protein families: signaling and cellular processes > GTP-binding proteins
Membrane trafficking > Endosome - Golgi transport > Arf GTPases and associated proteins > Arf GTPases
Exosome > Exosomal proteins > Exosomal proteins of haemopoietic cells  (B-cell, T-cell, DC-cell, reticulocyte, and mast cell)
Exosome > Exosomal proteins > Exosomal proteins of other body fluids (saliva and urine)
Exosome > Exosomal proteins > Exosomal proteins of colorectal cancer cells
GTP-binding proteins > Small (monomeric) G-proteins > Arf/Sar Family > Arf [OT]

Genes in model organisms
Homo sapiens (human): ARF4
Mus musculus (house mouse): Arf4
Drosophila melanogaster (fruit fly): Arf4
Caenorhabditis elegans (nematode): arf-5
Rattus norvegicus (rat): Arf4
Danio rerio (zebrafish): si:ch1073-165f9.2, zgc:77650, arf5, arf4a, zgc:110286, arf4b, arf4al

References
Katayama T et al. Role of ARF4L in recycling between endosomes and the plasma membrane. Cell Mol Neurobiol 24:137-47 (2004) doi:10.1023/B:CEMN.0000012719.12015.ec
